HLA-B: innate immunity interactions
Curated in InnateDB. Organism: Homo sapiens.

KIR2DL3 directly interacts with HLA-B (direct interaction; KIR2DL3 DNA). fluorescence polarization spectroscopy, PMID 19858347
LILRB2 physically associates with HLA-A, HLA-B, HLA-C (MHC I) (physical association). fluorescent resonance energy transfer, basophilic myeloblast, peripheral blood, PMID 17420263